phosphoribosylaminoimidazolesuccinocarboxamide synthase
Rhea reaction RHEA:22628 (part 2 of 3)

- Escherichia coli O157:H7: purC, Phosphoribosylaminoimidazole-succinocarboxamide synthase (P0A7D9)
- Escherichia coli O157:H7 (strain EC4115 / EHEC): purC, Phosphoribosylaminoimidazole-succinocarboxamide synthase (B5Z013; by sequence model)
- Escherichia coli O17:K52:H18 (strain UMN026 / ExPEC): purC, Phosphoribosylaminoimidazole-succinocarboxamide synthase (B7N658; by sequence model)
- Escherichia coli O45:K1 (strain S88 / ExPEC): purC, Phosphoribosylaminoimidazole-succinocarboxamide synthase (B7MHW9; by sequence model)
- Escherichia coli O6:H1 (strain CFT073 / ATCC 700928 / UPEC): purC, Phosphoribosylaminoimidazole-succinocarboxamide synthase (P0A7D8)
- Escherichia coli O6:K15:H31 (strain 536 / UPEC): purC, Phosphoribosylaminoimidazole-succinocarboxamide synthase (Q0TF00; by sequence model)
- Escherichia coli O7:K1 (strain IAI39 / ExPEC): purC, Phosphoribosylaminoimidazole-succinocarboxamide synthase (B7NQL4; by sequence model)
- Escherichia coli O8 (strain IAI1): purC, Phosphoribosylaminoimidazole-succinocarboxamide synthase (B7M7H9; by sequence model)
- Escherichia coli O81 (strain ED1a): purC, Phosphoribosylaminoimidazole-succinocarboxamide synthase (B7MYB5; by sequence model)
- Escherichia coli O9:H4 (strain HS): purC, Phosphoribosylaminoimidazole-succinocarboxamide synthase (A8A2W8; by sequence model)
- Escherichia fergusonii (strain ATCC 35469 / DSM 13698 / CCUG 18766 / IAM 14443 / JCM 21226 / LMG 7866 / NBRC 102419 / NCTC 12128 / CDC 0568-73): purC, Phosphoribosylaminoimidazole-succinocarboxamide synthase (B7LKG5; by sequence model)
- Exiguobacterium artemiae (strain DSM 17290 / CCUG 55495 / CIP 109462 / JCM 13490 / 255-15) (Exiguobacterium sibiricum): purC, Phosphoribosylaminoimidazole-succinocarboxamide synthase (B1YJ02; by sequence model)
- Exiguobacterium sp. (strain ATCC BAA-1283 / AT1b): purC, Phosphoribosylaminoimidazole-succinocarboxamide synthase (C4L296; by sequence model)
- Finegoldia magna (strain ATCC 29328 / DSM 20472 / WAL 2508) (Peptostreptococcus magnus): purC, Phosphoribosylaminoimidazole-succinocarboxamide synthase (B0S341; by sequence model)
- Flavobacterium psychrophilum (strain ATCC 49511 / DSM 21280 / CIP 103535 / JIP02/86): purC, Phosphoribosylaminoimidazole-succinocarboxamide synthase (A6GYJ4; by sequence model)
- Fusobacterium nucleatum subsp. nucleatum (strain ATCC 25586 / DSM 15643 / BCRC 10681 / CIP 101130 / JCM 8532 / KCTC 2640 / LMG 13131 / VPI 4355): purC, Phosphoribosylaminoimidazole-succinocarboxamide synthase (Q8REV1; by sequence model)
- Gallus gallus (Chicken): AIRC, Multifunctional protein ADE2 (P38024)
- Geobacter metallireducens (strain ATCC 53774 / DSM 7210 / GS-15): purC, Phosphoribosylaminoimidazole-succinocarboxamide synthase (Q39X66; by sequence model)
- Geobacter sp. (strain M21): purC, Phosphoribosylaminoimidazole-succinocarboxamide synthase (C6E6C1; by sequence model)
- Geobacter sulfurreducens (strain ATCC 51573 / DSM 12127 / PCA): purC, Phosphoribosylaminoimidazole-succinocarboxamide synthase (Q74BF0; by sequence model)
- Geotalea daltonii (strain DSM 22248 / JCM 15807 / FRC-32) (Geobacter daltonii): purC, Phosphoribosylaminoimidazole-succinocarboxamide synthase (B9M5S1; by sequence model)
- Geotalea uraniireducens (strain Rf4) (Geobacter uraniireducens): purC, Phosphoribosylaminoimidazole-succinocarboxamide synthase (A5G5H3; by sequence model)
- Gloeobacter violaceus (strain ATCC 29082 / PCC 7421): purC, Phosphoribosylaminoimidazole-succinocarboxamide synthase (Q7NJB6; by sequence model)
- Gluconacetobacter diazotrophicus (strain ATCC 49037 / DSM 5601 / CCUG 37298 / CIP 103539 / LMG 7603 / PAl5): purC, Phosphoribosylaminoimidazole-succinocarboxamide synthase (A9HJF3; by sequence model)
- Gluconobacter oxydans (strain 621H) (Gluconobacter suboxydans): purC, Phosphoribosylaminoimidazole-succinocarboxamide synthase (Q5FNL4; by sequence model)
- Haemophilus influenzae (strain ATCC 51907 / DSM 11121 / KW20 / Rd): purC, Phosphoribosylaminoimidazole-succinocarboxamide synthase (P43851)
- Haemophilus influenzae (strain PittEE): purC, Phosphoribosylaminoimidazole-succinocarboxamide synthase (A5UBF4; by sequence model)
- Haemophilus influenzae (strain PittGG): purC, Phosphoribosylaminoimidazole-succinocarboxamide synthase (A5UFF7; by sequence model)
- Hahella chejuensis (strain KCTC 2396): purC, Phosphoribosylaminoimidazole-succinocarboxamide synthase (Q2SCM9; by sequence model)
- Halalkalibacterium halodurans (strain ATCC BAA-125 / DSM 18197 / FERM 7344 / JCM 9153 / C-125) (Bacillus halodurans): purC, Phosphoribosylaminoimidazole-succinocarboxamide synthase (Q9KF60; by sequence model)
- Halobacterium salinarum (strain ATCC 700922 / JCM 11081 / NRC-1) (Halobacterium halobium): purC, Putative phosphoribosylaminoimidazole-succinocarboxamide synthase (Q9HNU7)
- Halorhodospira halophila (strain DSM 244 / SL1) (Ectothiorhodospira halophila (strain DSM 244 / SL1)): purC, Phosphoribosylaminoimidazole-succinocarboxamide synthase (A1WVI0; by sequence model)
- Hamiltonella defensa subsp. Acyrthosiphon pisum (strain 5AT): purC, Phosphoribosylaminoimidazole-succinocarboxamide synthase (C4K789; by sequence model)
- Helicobacter hepaticus (strain ATCC 51449 / 3B1): purC, Phosphoribosylaminoimidazole-succinocarboxamide synthase (Q7VFQ6; by sequence model)
- Herpetosiphon aurantiacus (strain ATCC 23779 / DSM 785 / 114-95): purC, Phosphoribosylaminoimidazole-succinocarboxamide synthase (A9B302; by sequence model)
- Histophilus somni (strain 2336) (Haemophilus somnus): purC, Phosphoribosylaminoimidazole-succinocarboxamide synthase (B0UW56; by sequence model)
- Hyphomonas neptunium (strain ATCC 15444): purC, Phosphoribosylaminoimidazole-succinocarboxamide synthase (Q0BYZ9; by sequence model)
- Idiomarina loihiensis (strain ATCC BAA-735 / DSM 15497 / L2-TR): purC, Phosphoribosylaminoimidazole-succinocarboxamide synthase (Q5QU05; by sequence model)
- Jannaschia sp. (strain CCS1): purC, Phosphoribosylaminoimidazole-succinocarboxamide synthase (Q28PA0; by sequence model)
- Klebsiella pneumoniae subsp. pneumoniae (strain ATCC 700721 / MGH 78578): purC, Phosphoribosylaminoimidazole-succinocarboxamide synthase (A6TC99; by sequence model)
- Klebsiella variicola (strain 342) (Klebsiella pneumoniae): purC, Phosphoribosylaminoimidazole-succinocarboxamide synthase (B5XVM9; by sequence model)
- Komagataella pastoris (Yeast) (Pichia pastoris): ADE1, Phosphoribosylaminoimidazole-succinocarboxamide synthase (Q9C1J4)
- Lachnoclostridium phytofermentans (strain ATCC 700394 / DSM 18823 / ISDg) (Clostridium phytofermentans): purC, Phosphoribosylaminoimidazole-succinocarboxamide synthase (A9KQ90; by sequence model)
- Lachnospira eligens (strain ATCC 27750 / DSM 3376 / VPI C15-48 / C15-B4) (Eubacterium eligens): purC, Phosphoribosylaminoimidazole-succinocarboxamide synthase (C4Z3J8; by sequence model)
- Lacticaseibacillus casei (strain BL23) (Lactobacillus casei): purC, Phosphoribosylaminoimidazole-succinocarboxamide synthase (B3WFA0; by sequence model)
- Lacticaseibacillus paracasei (strain ATCC 334 / BCRC 17002 / CCUG 31169 / CIP 107868 / KCTC 3260 / NRRL B-441) (Lactobacillus paracasei): purC, Phosphoribosylaminoimidazole-succinocarboxamide synthase (Q037U6; by sequence model)
- Lactiplantibacillus plantarum (strain ATCC BAA-793 / NCIMB 8826 / WCFS1) (Lactobacillus plantarum): purC, Phosphoribosylaminoimidazole-succinocarboxamide synthase (Q88U22; by sequence model)
- Lactococcus lactis subsp. cremoris (Streptococcus cremoris): purC, Phosphoribosylaminoimidazole-succinocarboxamide synthase (Q9R7D5)
- Lactococcus lactis subsp. cremoris (strain SK11): purC, Phosphoribosylaminoimidazole-succinocarboxamide synthase (Q02Y52; by sequence model)
- Lactococcus lactis subsp. lactis (strain IL1403) (Streptococcus lactis): purC, Phosphoribosylaminoimidazole-succinocarboxamide synthase (O68830)
- Latilactobacillus sakei subsp. sakei (strain 23K) (Lactobacillus sakei subsp. sakei): purC, Phosphoribosylaminoimidazole-succinocarboxamide synthase (Q38XX0; by sequence model)
- Legionella pneumophila (strain Lens): purC, Phosphoribosylaminoimidazole-succinocarboxamide synthase (Q5WW20; by sequence model)
- Legionella pneumophila (strain Paris): purC, Phosphoribosylaminoimidazole-succinocarboxamide synthase (Q5X4M9; by sequence model)
- Leifsonia xyli subsp. xyli (strain CTCB07): purC, Phosphoribosylaminoimidazole-succinocarboxamide synthase (Q6ACE5; by sequence model)
- Leptospira interrogans serogroup Icterohaemorrhagiae serovar Lai (strain 56601): purC, Phosphoribosylaminoimidazole-succinocarboxamide synthase (Q8F0I0; by sequence model)
- Leptospira interrogans serogroup Icterohaemorrhagiae serovar copenhageni (strain Fiocruz L1-130): purC, Phosphoribosylaminoimidazole-succinocarboxamide synthase (Q72UH8; by sequence model)
- Leptothrix cholodnii (strain ATCC 51168 / LMG 8142 / SP-6) (Leptothrix discophora (strain SP-6)): purC, Phosphoribosylaminoimidazole-succinocarboxamide synthase (B1XWZ1; by sequence model)
- Limosilactobacillus fermentum (strain NBRC 3956 / LMG 18251) (Lactobacillus fermentum): purC, Phosphoribosylaminoimidazole-succinocarboxamide synthase (B2GF71; by sequence model)
- Listeria innocua serovar 6a (strain ATCC BAA-680 / CLIP 11262): purC, Phosphoribosylaminoimidazole-succinocarboxamide synthase (Q92AN6; by sequence model)
- Listeria monocytogenes serotype 4a (strain HCC23): purC, Phosphoribosylaminoimidazole-succinocarboxamide synthase (B8DDY5; by sequence model)
- Listeria monocytogenes serotype 4b (strain CLIP80459): purC, Phosphoribosylaminoimidazole-succinocarboxamide synthase (C1KW71; by sequence model)
- Listeria monocytogenes serotype 4b (strain F2365): purC, Phosphoribosylaminoimidazole-succinocarboxamide synthase (Q71YP6; by sequence model)
- Listeria monocytogenes serovar 1/2a (strain ATCC BAA-679 / EGD-e): purC, Phosphoribosylaminoimidazole-succinocarboxamide synthase (Q8Y6B9; by sequence model)
- Listeria welshimeri serovar 6b (strain ATCC 35897 / DSM 20650 / CCUG 15529 / CIP 8149 / NCTC 11857 / SLCC 5334 / V8): purC, Phosphoribosylaminoimidazole-succinocarboxamide synthase (A0AJM6; by sequence model)
- Lysinibacillus sphaericus (strain C3-41): purC, Phosphoribosylaminoimidazole-succinocarboxamide synthase (B1HTV1; by sequence model)
- Macrococcoides caseolyticum (strain JCSC5402) (Macrococcus caseolyticus): purC, Phosphoribosylaminoimidazole-succinocarboxamide synthase (B9EAY5; by sequence model)
- Magnetococcus marinus (strain ATCC BAA-1437 / JCM 17883 / MC-1): purC, Phosphoribosylaminoimidazole-succinocarboxamide synthase (A0L4X9; by sequence model)
- Mannheimia succiniciproducens (strain KCTC 0769BP / MBEL55E): purC, Phosphoribosylaminoimidazole-succinocarboxamide synthase (Q65SH2; by sequence model)
- Maricaulis maris (strain MCS10) (Caulobacter maris): purC, Phosphoribosylaminoimidazole-succinocarboxamide synthase (Q0AQW2; by sequence model)
- Maridesulfovibrio salexigens (strain ATCC 14822 / DSM 2638 / NCIMB 8403 / VKM B-1763) (Desulfovibrio salexigens): purC, Phosphoribosylaminoimidazole-succinocarboxamide synthase (C6BVA6; by sequence model)
- Marinobacter nauticus (strain ATCC 700491 / DSM 11845 / VT8) (Marinobacter aquaeolei): purC, Phosphoribosylaminoimidazole-succinocarboxamide synthase (A1U1A4; by sequence model)
- Marinomonas sp. (strain MWYL1): purC, Phosphoribosylaminoimidazole-succinocarboxamide synthase (A6VX88; by sequence model)
- Mesorhizobium japonicum (strain LMG 29417 / CECT 9101 / MAFF 303099) (Mesorhizobium loti (strain MAFF 303099)): purC2, Putative phosphoribosylaminoimidazole-succinocarboxamide synthase 2 (Q98I23); purC1, Phosphoribosylaminoimidazole-succinocarboxamide synthase 1 (Q98NM8)
- Methanobrevibacter smithii (strain ATCC 35061 / DSM 861 / OCM 144 / PS): purC, Phosphoribosylaminoimidazole-succinocarboxamide synthase (A5UNH4; by sequence model)
- Methanocaldococcus jannaschii (strain ATCC 43067 / DSM 2661 / JAL-1 / JCM 10045 / NBRC 100440) (Methanococcus jannaschii): purC, Phosphoribosylaminoimidazole-succinocarboxamide synthase (Q58987)
- Methanococcoides burtonii (strain DSM 6242 / NBRC 107633 / OCM 468 / ACE-M): purC, Phosphoribosylaminoimidazole-succinocarboxamide synthase (Q12UF8; by sequence model)
- Methanoculleus marisnigri (strain ATCC 35101 / DSM 1498 / JR1): purC, Phosphoribosylaminoimidazole-succinocarboxamide synthase (A3CWL5; by sequence model)
- Methanopyrus kandleri (strain AV19 / DSM 6324 / JCM 9639 / NBRC 100938): purC, Phosphoribosylaminoimidazole-succinocarboxamide synthase (Q8TX83; by sequence model)
- Methanoregula boonei (strain DSM 21154 / JCM 14090 / 6A8): purC, Phosphoribosylaminoimidazole-succinocarboxamide synthase (A7IAF5; by sequence model)
- Methanosarcina acetivorans (strain ATCC 35395 / DSM 2834 / JCM 12185 / C2A): purC, Phosphoribosylaminoimidazole-succinocarboxamide synthase (Q8TIS9; by sequence model)
- Methanosarcina barkeri (strain Fusaro / DSM 804): purC, Phosphoribosylaminoimidazole-succinocarboxamide synthase (Q46F30; by sequence model)
- Methanosarcina mazei (strain ATCC BAA-159 / DSM 3647 / Goe1 / Go1 / JCM 11833 / OCM 88) (Methanosarcina frisia): purC, Phosphoribosylaminoimidazole-succinocarboxamide synthase (Q8PYK6; by sequence model)
- Methanothermobacter thermautotrophicus (strain ATCC 29096 / DSM 1053 / JCM 10044 / NBRC 100330 / Delta H) (Methanobacterium thermoautotrophicum): purC, Phosphoribosylaminoimidazole-succinocarboxamide synthase (O26272)
- Methylibium petroleiphilum (strain ATCC BAA-1232 / LMG 22953 / PM1): purC, Phosphoribosylaminoimidazole-succinocarboxamide synthase (A2SCG5; by sequence model)
- Methylobacillus flagellatus (strain ATCC 51484 / DSM 6875 / VKM B-1610 / KT): purC, Phosphoribosylaminoimidazole-succinocarboxamide synthase (Q1GZ28; by sequence model)
- Methylococcus capsulatus (strain ATCC 33009 / NCIMB 11132 / Bath): purC, Phosphoribosylaminoimidazole-succinocarboxamide synthase (Q60CQ5; by sequence model)
- Mus musculus (Mouse): Paics, Bifunctional phosphoribosylaminoimidazole carboxylase/phosphoribosylaminoimidazole succinocarboxamide synthetase (Q9DCL9; physiological direction left-to-right; by similarity)
- Mycobacterium bovis (strain ATCC BAA-935 / AF2122/97): purC, Phosphoribosylaminoimidazole-succinocarboxamide synthase (P0A5T5)
- Mycobacterium bovis (strain BCG / Pasteur 1173P2): purC, Phosphoribosylaminoimidazole-succinocarboxamide synthase (A1KGR3; by sequence model)
- Mycobacterium bovis (strain BCG / Tokyo 172 / ATCC 35737 / TMC 1019): purC, Phosphoribosylaminoimidazole-succinocarboxamide synthase (C1ALB6; by sequence model)
- Mycobacterium leprae (strain Br4923): purC, Phosphoribosylaminoimidazole-succinocarboxamide synthase (B8ZSW0; by sequence model)
- Mycobacterium leprae (strain TN): purC, Phosphoribosylaminoimidazole-succinocarboxamide synthase (O08361)
- Mycobacterium marinum (strain ATCC BAA-535 / M): purC, Phosphoribosylaminoimidazole-succinocarboxamide synthase (B2HH58; by sequence model)
- Mycobacterium sp. (strain JLS): purC, Phosphoribosylaminoimidazole-succinocarboxamide synthase (A3Q6D1; by sequence model)
- Mycobacterium sp. (strain KMS): purC, Phosphoribosylaminoimidazole-succinocarboxamide synthase (A1ULY1; by sequence model)
- Mycobacterium sp. (strain MCS): purC, Phosphoribosylaminoimidazole-succinocarboxamide synthase (Q1B370; by sequence model)
- Mycobacterium tuberculosis (strain ATCC 25177 / H37Ra): purC, Phosphoribosylaminoimidazole-succinocarboxamide synthase (A5U0G8; by sequence model)
- Mycobacterium tuberculosis (strain ATCC 25618 / H37Rv): purC, Phosphoribosylaminoimidazole-succinocarboxamide synthase (P9WHN1)
- Mycobacterium tuberculosis (strain CDC 1551 / Oshkosh): purC, Phosphoribosylaminoimidazole-succinocarboxamide synthase (P9WHN0)
- Mycobacterium ulcerans (strain Agy99): purC, Phosphoribosylaminoimidazole-succinocarboxamide synthase (A0PLI0; by sequence model)
- Mycobacteroides abscessus (strain ATCC 19977 / DSM 44196 / CCUG 20993 / CIP 104536 / JCM 13569 / NCTC 13031 / TMC 1543 / L948) (Mycobacterium abscessus): purC, Phosphoribosylaminoimidazole-succinocarboxamide synthase (B1MHW4; by sequence model)
- Mycolicibacterium gilvum (strain PYR-GCK) (Mycobacterium gilvum (strain PYR-GCK)): purC, Phosphoribosylaminoimidazole-succinocarboxamide synthase (A4T7K2; by sequence model)
- Mycolicibacterium smegmatis (strain ATCC 700084 / mc(2)155) (Mycobacterium smegmatis): purC, Phosphoribosylaminoimidazole-succinocarboxamide synthase (A0R4I0; by sequence model)
- Mycolicibacterium vanbaalenii (strain DSM 7251 / JCM 13017 / BCRC 16820 / KCTC 9966 / NRRL B-24157 / PYR-1) (Mycobacterium vanbaalenii): purC, Phosphoribosylaminoimidazole-succinocarboxamide synthase (A1TFF9; by sequence model)
- Nautilia profundicola (strain ATCC BAA-1463 / DSM 18972 / AmH): purC, Phosphoribosylaminoimidazole-succinocarboxamide synthase (B9L8V5; by sequence model)
- Neisseria meningitidis serogroup A / serotype 4A (strain DSM 15465 / Z2491): purC, Phosphoribosylaminoimidazole-succinocarboxamide synthase (Q9JV73; by sequence model)
- Neisseria meningitidis serogroup B (strain ATCC BAA-335 / MC58): purC, Phosphoribosylaminoimidazole-succinocarboxamide synthase (Q9K063; by sequence model)
- Neisseria meningitidis serogroup C (strain 053442): purC, Phosphoribosylaminoimidazole-succinocarboxamide synthase (A9M3I9; by sequence model)
- Nitratiruptor sp. (strain SB155-2): purC, Phosphoribosylaminoimidazole-succinocarboxamide synthase (A6Q3C7; by sequence model)
- Nitrosococcus oceani (strain ATCC 19707 / BCRC 17464 / JCM 30415 / NCIMB 11848 / C-107): purC, Phosphoribosylaminoimidazole-succinocarboxamide synthase (Q3J871; by sequence model)
- Nitrosomonas europaea (strain ATCC 19718 / CIP 103999 / KCTC 2705 / NBRC 14298): purC, Phosphoribosylaminoimidazole-succinocarboxamide synthase (Q82W32; by sequence model)
- Nitrosopumilus maritimus (strain SCM1): purC, Phosphoribosylaminoimidazole-succinocarboxamide synthase (A9A5G9; by sequence model)
- Nostoc punctiforme (strain ATCC 29133 / PCC 73102): purC, Phosphoribosylaminoimidazole-succinocarboxamide synthase (B2IWK4; by sequence model)
- Nostoc sp. (strain PCC 7120 / SAG 25.82 / UTEX 2576): purC, Phosphoribosylaminoimidazole-succinocarboxamide synthase (Q8YUR7; by sequence model)
- Novosphingobium aromaticivorans (strain ATCC 700278 / DSM 12444 / CCUG 56034 / CIP 105152 / NBRC 16084 / F199): purC, Phosphoribosylaminoimidazole-succinocarboxamide synthase (Q2G9I7; by sequence model)
- Oceanobacillus iheyensis (strain DSM 14371 / CIP 107618 / JCM 11309 / KCTC 3954 / HTE831): purC, Phosphoribosylaminoimidazole-succinocarboxamide synthase (Q8ES99; by sequence model)
- Oenococcus oeni (strain ATCC BAA-331 / PSU-1): purC, Phosphoribosylaminoimidazole-succinocarboxamide synthase (Q04EU0; by sequence model)
- Parasynechococcus marenigrum (strain WH8102): purC, Phosphoribosylaminoimidazole-succinocarboxamide synthase (Q7U8Q9; by sequence model)
- Parvibaculum lavamentivorans (strain DS-1 / DSM 13023 / NCIMB 13966): purC, Phosphoribosylaminoimidazole-succinocarboxamide synthase (A7HWB4; by sequence model)
- Pasteurella multocida (strain Pm70): purC, Phosphoribosylaminoimidazole-succinocarboxamide synthase (P57878)
- Pectobacterium atrosepticum (strain SCRI 1043 / ATCC BAA-672) (Erwinia carotovora subsp. atroseptica): purC, Phosphoribosylaminoimidazole-succinocarboxamide synthase (Q6D7R1; by sequence model)
- Pectobacterium carotovorum subsp. carotovorum (strain PC1): purC, Phosphoribosylaminoimidazole-succinocarboxamide synthase (C6DBS2; by sequence model)
- Pediococcus pentosaceus (strain ATCC 25745 / CCUG 21536 / LMG 10740 / 183-1w): purC, Phosphoribosylaminoimidazole-succinocarboxamide synthase (Q03E76; by sequence model)
- Pelagibacter ubique (strain HTCC1062): purC, Phosphoribosylaminoimidazole-succinocarboxamide synthase (Q4FLJ7; by sequence model)
- Pelobacter propionicus (strain DSM 2379 / NBRC 103807 / OttBd1): purC, Phosphoribosylaminoimidazole-succinocarboxamide synthase (A1ATJ1; by sequence model)
- Pelodictyon phaeoclathratiforme (strain DSM 5477 / BU-1): purC, Phosphoribosylaminoimidazole-succinocarboxamide synthase (B4SGP8; by sequence model)
- Persephonella marina (strain DSM 14350 / EX-H1): purC, Phosphoribosylaminoimidazole-succinocarboxamide synthase (C0QUE7; by sequence model)
- Phenylobacterium zucineum (strain HLK1): purC, Phosphoribosylaminoimidazole-succinocarboxamide synthase (B4RHH0; by sequence model)
- Photorhabdus laumondii subsp. laumondii (strain DSM 15139 / CIP 105565 / TT01) (Photorhabdus luminescens subsp. laumondii): purC, Phosphoribosylaminoimidazole-succinocarboxamide synthase (Q7N3H3; by sequence model)
- Pichia angusta (Yeast) (Hansenula polymorpha): ADE1, Phosphoribosylaminoimidazole-succinocarboxamide synthase (Q96VP6)
- Picosynechococcus sp. (strain ATCC 27264 / PCC 7002 / PR-6) (Agmenellum quadruplicatum): purC, Phosphoribosylaminoimidazole-succinocarboxamide synthase (B1XNE9; by sequence model)
- Polaromonas naphthalenivorans (strain CJ2): purC, Phosphoribosylaminoimidazole-succinocarboxamide synthase (A1VU36; by sequence model)
- Polaromonas sp. (strain JS666 / ATCC BAA-500): purC, Phosphoribosylaminoimidazole-succinocarboxamide synthase (Q122N0; by sequence model)
- Pongo abelii (Sumatran orangutan) (Pongo pygmaeus abelii): PAICS, Bifunctional phosphoribosylaminoimidazole carboxylase/phosphoribosylaminoimidazole succinocarboxamide synthetase (Q5RB59; physiological direction left-to-right; by similarity)
- Porphyromonas gingivalis (strain ATCC BAA-308 / W83): purC, Phosphoribosylaminoimidazole-succinocarboxamide synthase (Q7MVR8; by sequence model)
- Prochlorococcus marinus (strain MIT 9211): purC, Phosphoribosylaminoimidazole-succinocarboxamide synthase (A9BBW2; by sequence model)
- Prochlorococcus marinus (strain MIT 9303): purC, Phosphoribosylaminoimidazole-succinocarboxamide synthase (A2C740; by sequence model)
- Prochlorococcus marinus (strain MIT 9313): purC, Phosphoribosylaminoimidazole-succinocarboxamide synthase (Q7V5X1; by sequence model)
- Prochlorococcus marinus (strain NATL1A): purC, Phosphoribosylaminoimidazole-succinocarboxamide synthase (A2C4B2; by sequence model)
- Prochlorococcus marinus (strain NATL2A): purC, Phosphoribosylaminoimidazole-succinocarboxamide synthase (Q46JC7; by sequence model)
- Prochlorococcus marinus (strain SARG / CCMP1375 / SS120): purC, Phosphoribosylaminoimidazole-succinocarboxamide synthase (Q7VAN8; by sequence model)
- Prochlorococcus marinus subsp. pastoris (strain CCMP1986 / NIES-2087 / MED4): purC, Phosphoribosylaminoimidazole-succinocarboxamide synthase (Q7V0C7; by sequence model)
- Prosthecochloris aestuarii (strain DSM 271 / SK 413): purC, Phosphoribosylaminoimidazole-succinocarboxamide synthase (B4S8K9; by sequence model)
- Proteus mirabilis (strain HI4320): purC, Phosphoribosylaminoimidazole-succinocarboxamide synthase (B4EY76; by sequence model)
- Pseudoalteromonas atlantica (strain T6c / ATCC BAA-1087): purC, Phosphoribosylaminoimidazole-succinocarboxamide synthase (Q15SZ6; by sequence model)
- Pseudomonas aeruginosa (strain ATCC 15692 / DSM 22644 / CIP 104116 / JCM 14847 / LMG 12228 / 1C / PRS 101 / PAO1): purC, Phosphoribosylaminoimidazole-succinocarboxamide synthase (Q9I4W0; by sequence model)
- Pseudomonas aeruginosa (strain LESB58): purC, Phosphoribosylaminoimidazole-succinocarboxamide synthase (B7UXT0; by sequence model)
- Pseudomonas aeruginosa (strain UCBPP-PA14): purC, Phosphoribosylaminoimidazole-succinocarboxamide synthase (Q02IH8; by sequence model)
- Pseudomonas entomophila (strain DSM 28517 / CCUG 61470 / CECT 7985 / L48): purC, Phosphoribosylaminoimidazole-succinocarboxamide synthase (Q1I6H8; by sequence model)
- Pseudomonas fluorescens (strain ATCC BAA-477 / NRRL B-23932 / Pf-5): purC, Phosphoribosylaminoimidazole-succinocarboxamide synthase (Q4KGP5; by sequence model)
- Pseudomonas fluorescens (strain Pf0-1): purC, Phosphoribosylaminoimidazole-succinocarboxamide synthase (Q3KGI9; by sequence model)
- Pseudomonas fluorescens (strain SBW25): purC, Phosphoribosylaminoimidazole-succinocarboxamide synthase (C3KED7; by sequence model)
- Pseudomonas paraeruginosa (strain DSM 24068 / PA7) (Pseudomonas aeruginosa (strain PA7)): purC, Phosphoribosylaminoimidazole-succinocarboxamide synthase (A6V9K1; by sequence model)
- Pseudomonas putida (strain ATCC 47054 / DSM 6125 / CFBP 8728 / NCIMB 11950 / KT2440): purC, Phosphoribosylaminoimidazole-succinocarboxamide synthase (Q88NG9; by sequence model)
- Pseudomonas putida (strain ATCC 700007 / DSM 6899 / JCM 31910 / BCRC 17059 / LMG 24140 / F1): purC, Phosphoribosylaminoimidazole-succinocarboxamide synthase (A5VZX1; by sequence model)
- Pseudomonas putida (strain GB-1): purC, Phosphoribosylaminoimidazole-succinocarboxamide synthase (B0KSY0; by sequence model)
- Pseudomonas putida (strain W619): purC, Phosphoribosylaminoimidazole-succinocarboxamide synthase (B1JDB4; by sequence model)
- Pseudomonas savastanoi pv. phaseolicola (strain 1448A / Race 6) (Pseudomonas syringae pv. phaseolicola (strain 1448A / Race 6)): purC, Phosphoribosylaminoimidazole-succinocarboxamide synthase (Q48LD2; by sequence model)
- Pseudomonas syringae pv. syringae (strain B728a): purC, Phosphoribosylaminoimidazole-succinocarboxamide synthase (Q4ZW72; by sequence model)
- Pseudomonas syringae pv. tomato (strain ATCC BAA-871 / DC3000): purC, Phosphoribosylaminoimidazole-succinocarboxamide synthase (Q87Y59; by sequence model)
- Psychrobacter arcticus (strain DSM 17307 / VKM B-2377 / 273-4): purC, Phosphoribosylaminoimidazole-succinocarboxamide synthase (Q4FVD4; by sequence model)
- Psychrobacter cryohalolentis (strain ATCC BAA-1226 / DSM 17306 / VKM B-2378 / K5): purC, Phosphoribosylaminoimidazole-succinocarboxamide synthase (Q1QEF9; by sequence model)
- Psychrobacter sp. (strain PRwf-1): purC, Phosphoribosylaminoimidazole-succinocarboxamide synthase (A5WHC5; by sequence model)
- Psychromonas ingrahamii (strain DSM 17664 / CCUG 51855 / 37): purC, Phosphoribosylaminoimidazole-succinocarboxamide synthase (A1SVX4; by sequence model)
- Pyrobaculum aerophilum (strain ATCC 51768 / DSM 7523 / JCM 9630 / CIP 104966 / NBRC 100827 / IM2): purC, Phosphoribosylaminoimidazole-succinocarboxamide synthase (Q8ZZK5; by sequence model)
- Pyrobaculum calidifontis (strain DSM 21063 / JCM 11548 / VA1): purC, Phosphoribosylaminoimidazole-succinocarboxamide synthase (A3MXE4; by sequence model)
- Pyrococcus abyssi (strain GE5 / Orsay): purC, Phosphoribosylaminoimidazole-succinocarboxamide synthase (Q9V254)
- Pyrococcus furiosus (strain ATCC 43587 / DSM 3638 / JCM 8422 / Vc1): purC, Phosphoribosylaminoimidazole-succinocarboxamide synthase (Q8U4D5; by sequence model)
- Pyrococcus horikoshii (strain ATCC 700860 / DSM 12428 / JCM 9974 / NBRC 100139 / OT-3): purC, Phosphoribosylaminoimidazole-succinocarboxamide synthase (O57978)
- Ralstonia nicotianae (strain ATCC BAA-1114 / GMI1000) (Ralstonia solanacearum): purC, Phosphoribosylaminoimidazole-succinocarboxamide synthase (Q8Y1W3; by sequence model)
- Rattus norvegicus (Rat): Paics, Bifunctional phosphoribosylaminoimidazole carboxylase/phosphoribosylaminoimidazole succinocarboxamide synthetase (P51583; physiological direction left-to-right; by similarity)
- Rhizobium meliloti (strain 1021) (Ensifer meliloti) (Sinorhizobium meliloti): purC, Phosphoribosylaminoimidazole-succinocarboxamide synthase (Q92PI3; by sequence model)
- Rhizorhabdus wittichii (strain DSM 6014 / CCUG 31198 / JCM 15750 / NBRC 105917 / EY 4224 / RW1) (Sphingomonas wittichii): purC, Phosphoribosylaminoimidazole-succinocarboxamide synthase (A5V2F8; by sequence model)
- Rhodococcus erythropolis (strain PR4 / NBRC 100887): purC, Phosphoribosylaminoimidazole-succinocarboxamide synthase (C0ZRJ1; by sequence model)
- Rhodococcus jostii (strain RHA1): purC, Phosphoribosylaminoimidazole-succinocarboxamide synthase (Q0S784; by sequence model)
